TPP regulon
Chlorobaculum parvum NCIB 8327, RegPrecise 3

Biological process: Thiamine biosynthesis
Effector: Thiamine pyrophosphate
Regulator family: RF00059
Regulog: TPP - Chlorobiales
Regulator type: RNA regulatory element
Size: 1 genes in 1 operons
Method: comparative genomics reconstruction; positions are relative to the first gene's start codon

Regulated operons:
Operon thiC
  Element: AATCATCTTGGGGGT... at -178 (score 61.8)
  thiC (Cpar_1540): Thiamin biosynthesis protein ThiC
